The Intersection Between Aging and Cardiovascular Disease
The Intersection Between Aging and Cardiovascular Disease. Brian J. North, et al. Circ Res. ;110(8):1097-1108. PMC3366686, Figure 2

Calorie restriction modulates factors in the longevity network, leading to alterations in cellular responses to stress, affecting common diseases of aging and influencing longevity.
